Participants:
- arsenite [arsenite(1−)] (inside): CHEBI:29242; formula AsH2O3, charge -1; SMILES [O-][As](O)O
- arsenite [arsenite(1−)] (outside): CHEBI:29242; formula AsH2O3, charge -1; SMILES [O-][As](O)O
Reaction SMILES (left to right): [O-][As](O)O>>[O-][As](O)O
Status: approved, transport across a membrane, chemically balanced.

Enzymes curated in Swiss-Prot (3 proteins, 3 organisms):
- Mus musculus (Mouse): Aqp9, Aquaporin-9 (Q9JJJ3; experimental; PMID:11972053, PMID:19805235)
- Homo sapiens (Human): AQP9, Aquaporin-9 (O43315; curator inference; PMID:10564231)
- Rattus norvegicus (Rat): Aqp9, Aquaporin-9 (P56627; curator inference; PMID:11972053)

Literature: PMID:19100828, PMID:19805235, PMID:11972053

These participants make up RHEA:81347: arsenite(in) = arsenite(out)
